(2R)-3-[(9S, 9aR)-9-hydroxy-2,2-dimethyl-3-oxo-1H, 2H, 3H, 9H, 9aH-imidazolidino[1,2-a] indol-9-yl]-2-(2-acetyl-4-oxo-3,4-dihydroquinazolin-3-yl) propanoate (cpd31644) in ModelSEED biochemistry

formula C25H23N4O6, charge -1, mass 476.488; SMILES CC(=O)c1nc2ccccc2c(=O)n1[C@H](C[C@]1(O)c2ccccc2N2C(=O)C(C)(C)N[C@H]21)C(=O)[O-]; InChIKey GGEONVRSCZGERO-KPCPBYSCSA-M

Synonyms: (2R)-3-[(9S, 9aR)-9-hydroxy-2,2-dimethyl-3-oxo-1H,2H,3H,9H,9aH-imidazolidino[1,2-a]indol-9-yl]-2-(2-acetyl-4-oxo-3,4-dihydroquinazolin-3-yl)propanoic acid

MetaCyc CPD-17885

Formed in:
- H2O + deoxynortryptoquialanone => H+ + (2R)-3-[(9S, 9aR)-9-hydroxy-2,2-dimethyl-3-oxo-1H, 2H, 3H, 9H, 9aH-imidazolidino[1,2-a] indol-9-yl]-2-(2-acetyl-4-oxo-3,4-dihydroquinazolin-3-yl) propanoate (rxn40544)
- NADPH + O2 + H+ + 11',11'--dimethyl-2'-epi-fumiquinazoline A => NADP + NH3 + (2R)-3-[(9S, 9aR)-9-hydroxy-2,2-dimethyl-3-oxo-1H, 2H, 3H, 9H, 9aH-imidazolidino[1,2-a] indol-9-yl]-2-(2-acetyl-4-oxo-3,4-dihydroquinazolin-3-yl) propanoate (rxn42795)